SSBP3 (single stranded DNA binding protein 3)
Signalling relations curated in SPIKE. Organism: Homo sapiens.

Upstream: ATR regulates (effect not stated) SSBP3 by phosphorylation. QIN [Mu 2007, PMID 17478428]
Upstream: MYC inhibits (-) SSBP3 by transcription regulation. MYC putative target genes [Zeller 2006, PMID 17093053]